Organism: Pseudomonas aeruginosa PAO1
Source: Abasy Atlas

Activated targets (13):
- phuR (PA4710), heme/hemoglobin uptake outer membrane receptor PhuR: strong evidence
- phuT (PA4708), Heme-transporter, PhuT: strong evidence
- pvdQ (PA2385), 3-oxo-C12-homoserine lactone acylase PvdQ: strong evidence
- rplA (PA4273), 50S ribosomal protein L1: strong evidence
- rplJ (PA4272), 50S ribosomal protein L10: strong evidence
- fpvR (PA2388), protein FpvR: strong evidence
- fptB (PA4220), hypothetical protein: strong evidence
- fptA (PA4221), Fe(III)-pyochelin outer membrane receptor: strong evidence
- rplL (PA4271), 50S ribosomal protein L7/L12: strong evidence
- PrrF2 (PA4704.2), regulatory RNA PrrF2: strong evidence
- PrrF1 (PA4704.1), regulatory RNA PrrF1: strong evidence
- icmP (PA4370), Insulin-cleaving metalloproteinase outer membrane protein: strong evidence
- hasR (PA3408), heme uptake outer membrane receptor HasR: strong evidence

Repressed targets (23):
- foxI (PA2468), ECF sigma factor FoxI: strong evidence
- pchR (PA4227), transcriptional regulator PchR: strong evidence
- gbuR (PA1422), protein GbuR: strong evidence
- tolR (PA0970), TolR protein: strong evidence
- tolQ (PA0969), TolQ protein: strong evidence
- hasAp (PA3407), heme acquisition protein HasAp: strong evidence
- pchF (PA4225), pyochelin synthetase: strong evidence
- pchD (PA4228), pyochelin biosynthesis protein PchD: strong evidence
- pchC (PA4229), pyochelin biosynthetic protein PchC: strong evidence
- pchB (PA4230), isochorismate-pyruvate lyase: strong evidence
- pchA (PA4231), salicylate biosynthesis isochorismate synthase: strong evidence
- tolB (PA0972), translocation protein TolB: strong evidence
- tolA (PA0971), TolA protein: strong evidence
- foxR (PA2467), anti-sigma factor FoxR: strong evidence
- piuC (PA4515), hydroxylase: strong evidence
- pal (PA0973), peptidoglycan associated lipoprotein OprL: strong evidence
- pfeR (PA2686), two-component response regulator PfeR: strong evidence
- PA3530, hypothetical protein: strong evidence
- fpvI (PA2387), RNA polymerase sigma factor: strong evidence
- fagA (PA4471), hypothetical protein: strong evidence
- pchE (PA4226), dihydroaeruginoic acid synthetase: strong evidence
- eta (PA1148), exotoxin A: strong evidence
- pvdS (PA2426), extracytoplasmic-function sigma-70 factor: strong evidence

Targets with no stated sign (8):
- PA0149, ECF subfamily sigma-70 factor: strong evidence
- PA2050, RNA polymerase sigma factor: strong evidence
- PA1300, ECF subfamily sigma-70 factor: strong evidence
- PA3899, RNA polymerase sigma factor: strong evidence
- femI (PA1912), ECF sigma factor FemI: strong evidence
- PA3410, ECF subfamily sigma-70 factor: strong evidence
- PA0472, RNA polymerase sigma factor: strong evidence
- PA4896, RNA polymerase sigma factor: strong evidence

Regulon: fur regulon
Regulator gene: PA4764, ferric uptake regulation protein
